Ortholog: heme oxygenase 1
KEGG ortholog K00510
Symbol: HMOX1
EC: 1.14.14.18

Reactions catalysed
* Heme + 3 [Reduced NADPH---hemoprotein reductase] + 3 Oxygen <=> Biliverdin + CO + Fe2+ + 3 [Oxidized NADPH---hemoprotein reductase] + 3 H2O (R00311)

Pathways
* Porphyrin metabolism (map00860)
* Metabolic pathways (map01100)
* Biosynthesis of secondary metabolites (map01110)
* HIF-1 signaling pathway (map04066)
* Ferroptosis (map04216)
* Mineral absorption (map04978)
* Pathways in cancer (map05200)
* MicroRNAs in cancer (map05206)
* Chemical carcinogenesis - reactive oxygen species (map05208)
* Hepatocellular carcinoma (map05225)
* Fluid shear stress and atherosclerosis (map05418)

Diseases
* Chronic obstructive pulmonary disease (COPD) (H01714)
* Heme oxygenase-1 deficiency (H02929)

Functional classification
* Enzymes > 1. Oxidoreductases > 1.14  Acting on paired donors, with incorporation or reduction of molecular oxygen > 1.14.14  With reduced flavin or flavoprotein as one donor, and incorporation of one atom of oxygen into the other donor > 1.14.14.18  heme oxygenase (biliverdin-producing)

Genes in model organisms
* Homo sapiens (human): HMOX1, HMOX2
* Mus musculus (house mouse): Hmox1
* Rattus norvegicus (rat): Hmox1
* Danio rerio (zebrafish): hmox1b, hmox1a

Cross-references
* GO: 0004392

References
* West AR and Oates PS. Mechanisms of heme iron absorption: current questions and controversies. World J Gastroenterol 14:4101-10 (2008) doi:10.3748/wjg.14.4101
* Yoshida T et al. Human heme oxygenase cDNA and induction of its mRNA by hemin. Eur J Biochem 171:457-61 (1988) PMID:3345742
